ENPP2: pathway-derived functional interactions
Reactome functional interaction network. Organism: Homo sapiens.

- ENPP2 is acted on by [expression control] CEBPB, JUN, POU2F1.